2-(4'-Methylthio)butylmalate (cpd17408) in ModelSEED biochemistry

formula C9H14O5S, charge -2; SMILES CSCCCCC(O)(CC(=O)[O-])C(=O)[O-]; InChIKey MHYITDUVXNMMNZ-UHFFFAOYSA-L

Synonyms: 2-(4'-Methylthio)butylmalic acid; 2-(4'-methylthio)butylmalic acid; 2-[(4'-methylsulfanyl)butyl]malate; 2-[(4'-methylthio)butyl]malate; 2-[(4'-methylthio)butyl]malic acid

KEGG C17218; MetaCyc CPDQT-32

Formed in:
- H2O + Acetyl-CoA + 2-Oxo-6-methylthiohexanoic acid <=> CoA + H+ + 2-(4'-Methylthio)butylmalate (rxn14308, EC 2.3.3.-)
- Acetyl-CoA + 2-Oxo-6-methylthiohexanoic acid => CoA + 2-(4'-Methylthio)butylmalate (rxn31069)
Consumed in:
- 2-(4'-Methylthio)butylmalate <=> 3-(4'-Methylthio)butylmalate (rxn14059, EC 5.4.4.-)
- 2-(4'-Methylthio)butylmalate <=> H2O + 2-[(2'-methylsulfanyl)butyl]maleate (rxn47340)